NUCB2 (nucleobindin 2)
Signalling relations curated in SPIKE. Organism: Homo sapiens.

- Interacts with: CASP8 [PMID 18154733]; CASP3 [PMID 18154733]; CASP6 [PMID 18154733]; CASP7 [PMID 18154733]